7-cyano-7-deazaguanine biosynthesis in Methanocaldococcus jannaschii (strain ATCC 43067 / DSM 2661 / JAL-1 / JCM 10045 / NBRC 100440) (Methanococcus jannaschii)

Class: Purine metabolism

Member: 7-cyano-7-deazaguanine synthase, gene queC (MJ1347), UniProt Q58742, EC 6.3.4.20
  7-carboxy-7-carbaguanine + NH4(+) + 2 ATP => 7-cyano-7-carbaguanine + 2 AMP + 2 diphosphate + 2 H(+) [RHEA:27982]
  7-carboxy-7-carbaguanine + ATP + H(+) => 7-carboxyadenylyl-7-carbaguanine + diphosphate [RHEA:85175]
  7-carboxyadenylyl-7-carbaguanine + NH4(+) => 7-amido-7-carbaguanine + AMP + 2 H(+) [RHEA:85179]
  7-amido-7-carbaguanine + ATP => 7-iminomethyladenylyl-7-carbaguanine + diphosphate [RHEA:85183]
  7-iminomethyladenylyl-7-carbaguanine => 7-cyano-7-carbaguanine + AMP + H(+) [RHEA:85187]
  Cofactors: Zn(2+)
  Function: Catalyzes the ATP-dependent conversion of 7-carboxy-7-deazaguanine (CDG) to 7-cyano-7-deazaguanine (preQ(0)).
  Evidence for the pathway: by sequence model
Member: Putative 6-carboxy-5,6,7,8-tetrahydropterin synthase, gene queD (MJ1272), UniProt Q58668, EC 4.1.2.50
  7,8-dihydroneopterin 3'-triphosphate + H2O => 6-carboxy-5,6,7,8-tetrahydropterin + triphosphate + acetaldehyde + 2 H(+) [RHEA:27966]
  Cofactors: Zn(2+)
  Evidence for the pathway: by similarity
Member: 7-carboxy-7-deazaguanine synthase, gene queE (MJ1645), UniProt Q59039, EC 4.3.99.3
  6-carboxy-5,6,7,8-tetrahydropterin + H(+) = 7-carboxy-7-carbaguanine + NH4(+) [RHEA:27974]
  Cofactors: [4Fe-4S] cluster, S-adenosyl-L-methionine, Mg(2+)
  Function: Catalyzes the complex heterocyclic radical-mediated conversion of 6-carboxy-5,6,7,8-tetrahydropterin (CPH4) to 7-carboxy-7-deazaguanine (CDG), a step common to the biosynthetic pathways of all 7-deazapurine-containing compounds.
  Evidence for the pathway: by sequence model
